Organism: Homo sapiens
Source: DIANA-TarBase

Experimentally supported targets (161):
ACSL4, ARFIP2, ARID4A, ARPC4, ATF7IP, ATG9B, ATRN, AXL, BAZ1B, BCAR3, BCL10, BDP1, BIRC2, BSG, BTG2, C11orf24, CANX, CASR, CD274, CD59, CEMIP, CEP120, CKAP5, CLEC2D, CMTM7,
CORO1C, CTDSP2, CXCL8, CXXC5, DCBLD2, DCUN1D3, DOP1A, E2F7, EIF3A, EIF3D, EIF4G2, ELK4, ERCC5, ERRFI1, EXT1, FAM167A, FGF2, FOSB, FOXJ2, FZD5, GARS1, GOLIM4, GPX3, GTF3C4, HERC2,
HNRNPUL1, HSPA4L, HUWE1, ICAM1, IDS, ILKAP, JARID2, KAT7, KLHDC10, KLHL18, KLHL28, KLHL42, KMT2C, LACTB2, LASP1, LYRM2, MARK2, MCM3AP, MDC1, MDN1, MEIS2, METAP2, MIDEAS, MLLT6, MLXIPL,
MME, MYO1D, MYO6, NAT10, NID1, NPC1, NPM1, NUCKS1, NUMB, OPA3, OTUD4, PALM2AKAP2, PARD6B, PCBP1, PEG10, PHC3, PHF12, PHLPP2, PID1, PIK3R6, PLEKHG3, PNKD, PNP, POU2F1, PPP1R12A,
PPP1R13L, PRDX3, PSME4, PTP4A1, QSER1, RAB31, RAD54L2, RAPGEF2, RAPH1, RB1, RILPL1, SERPINH1, SESN2, SESTD1, SFT2D2, SLAMF6, SLC25A29, SLC26A2, SLC3A2, SMG1, SNAI1, SON, SPIN1, SPTBN1, SREBF2,
SRF, SRRM1, ST8SIA3, STRADB, STX3, SYNCRIP, TAB2, TAOK1, TBC1D20, TCF20, TET1, TGIF2, TIMP2, TMED2, TMED4, TMED7, TNFRSF10B, TRAM2, TRIM4, TRMT10C, TSPAN14, TUBA1B, TUBB2A, UBR3, UQCR11,
VEZF1, VMA21, YIPF4, ZCCHC14, ZNF275, ZNF281, ZNF318, ZNF438, ZNF462, ZNF639, ZNF652

microRNA: hsa-miR-30c-1-3p
